# MMP8 (matrix metallopeptidase 8)

Organism: Homo sapiens
Source: CollecTRI2
Regulator class: other regulator or complex
Content: signed links from curated resources and from text mining of abstracts (ExTRI2); counts in brackets are statements of an increase or a decrease

Activated targets (2):
- IL6 (interleukin 6): GOA; PMID 25049354
- NOS2 (nitric oxide synthase 2): GOA; PMID 25049354

Repressed targets (1):
- IL10 (interleukin 10): GOA; PMID 25049354
